Reaction: (10bR,4aS)-noroxomaritidine (MNXM162595) + an oxidized flavin (MNXM729100) + 2 H2O (WATER) = 4'-O-methylnorbelladine (MNXM4996) + a reduced flavin (MNXM728238) + O2 (MNXM735438)
Not balanced or not checked.
Compounds:
- (10bR,4aS)-noroxomaritidine (MNXM162595; chebi:133995), C16H18NO3, charge 1, SMILES COC1=C(O)C=C2C[NH+]3CC[C@@]4(C=CC(=O)C[C@H]34)C2=C1
- an oxidized flavin (MNXM729100; chebi:60531), C12H8N4O2*, charge -1, SMILES [*]N1C2=CC(C)=C(C)C=C2N=C2C(=O)[N-]C(=O)N=C21
- H2O (WATER; mnx:WATER), H2O, charge 0, SMILES [H]O[H]
- 4'-O-methylnorbelladine (MNXM4996; chebi:133993), C16H20NO3, charge 1, SMILES COC1=C(O)C=C(C[NH2+]CCC2=CC=C(O)C=C2)C=C1
- a reduced flavin (MNXM728238; chebi:62787), C12H11N4O2*, charge 0, SMILES [*]N1C2=CC(C)=C(C)C=C2NC2=C1NC(=O)NC2=O
- O2 (MNXM735438; chebi:15379), O2, charge 0, SMILES O=O

The same reaction in each source database:
- MetaCyc: 4'-O-methylnorbelladine + dioxygen + a reduced [NADPH-hemoprotein reductase] => (4aS,10bR)-noroxomaritidine + 2 H2O + an oxidized [NADPH-hemoprotein reductase]

Names: noroxomaritidine synthase
EC numbers: 1.14.19.50 (noroxomaritidine synthase)
Source identifiers: MetaCyc RXN-18142
MetaNetX MNXR121438
